dactylocycline A biosynthetic gene cluster from Dactylosporangium sp. SC14051 (MIBiG BGC0000216)

Organism: Dactylosporangium sp. SC14051 (NCBI taxon 1239282)
Biosynthetic class: PKS
Locus: JX262387.1
Annotation: completeness unknown, quality questionable.

Compounds
- dactylocycline A: C31H40ClN3O13, 697.2250 Da; SMILES [H][C@]12C[C@@]3(O)[C@H](N(C)C)C(O)=C(C(N)=O)C(=O)[C@@]3(O)C(O)=C1C(=O)C1=C(C(Cl)=C(OC)C=C1O)[C@]2(C)O[C@H]1C[C@](C)(NO)[C@@H](OC)[C@H](C)O1; bioactivity: antibacterial; database ids npatlas:NPA017120

Genes, in cluster order
- dacS9 (AFU65882.1): DacS9. predicted role: biosynthetic, additional; domains RmlD_sub_bind
- dacS7 (AFU65919.1): DacS7
- dacT1 (AFU65883.1): DacT1. predicted role: regulatory
- dacR1 (AFU65884.1): DacR1. predicted role: biosynthetic, additional
- dacS8 (AFU65885.1): DacS8. predicted role: biosynthetic, additional; domains MGT
- dacE (AFU65886.1): DacE. predicted role: biosynthetic, additional; domains Trp_halogenase
- dacO3 (AFU65887.1): DacO3. predicted role: biosynthetic, additional
- dacR2 (AFU65888.1): DacR2. predicted role: transport
- dacT2 (AFU65889.1): DacT2. predicted role: regulatory
- dacR3 (AFU65890.1): DacR3. predicted role: transport
- dacJ (AFU65891.1): DacJ. predicted role: biosynthetic, additional
- dacO1 (AFU65892.1): DacO1. predicted role: biosynthetic, additional
- dacM2 (AFU65893.1): DacM2. predicted role: biosynthetic, additional
- dacA (AFU65894.1): DacA. predicted role: biosynthetic; domain order PKS_KS(Iterative-KS)
- dacB (AFU65895.1): DacB. predicted role: biosynthetic; domain order PKS_KS(Modular-KS)
- dacM3 (AFU65896.1): DacM3
- dacK (AFU65897.1): DacK. predicted role: biosynthetic, additional; domain order Polyketide_cyc2
- dacG (AFU65898.1): DacG
- dacP (AFU65899.1): DacP. predicted role: biosynthetic, additional; domain order PKS_AT
- dacM1 (AFU65900.1): DacM1. predicted role: biosynthetic, additional
- dacO5 (AFU65901.1): DacO5
- dacH (AFU65902.1): DacH. predicted role: biosynthetic, additional; domain order AMP-binding
- dacO2 (AFU65903.1): DacO2. predicted role: biosynthetic, additional; domains DAO
- dacN (AFU65904.1): DacN
- dacP1 (AFU65905.1): DacP1. predicted role: biosynthetic, additional; domains ATP-grasp, Dala_Dala_lig_C
- dacP2 (AFU65906.1): DacP2
- dacP3 (AFU65907.1): DacP3. predicted role: biosynthetic, additional
- dacC (AFU65908.1): DacC. predicted role: biosynthetic, additional; domain order ACP
- dacD (AFU65909.1): DacD. predicted role: biosynthetic, additional; domains GATase_7, Asn_synthase
- dacT3 (AFU65910.1): DacT3. predicted role: regulatory
- dacS1 (AFU65911.1): DacS1. predicted role: biosynthetic, additional; domains NTP_transf_3
- dacO4 (AFU65912.1): DacO4
- dacQ (AFU65913.1): DacQ. predicted role: biosynthetic, additional; domain order Aminotran_1_2
- dacS2 (AFU65914.1): DacS2. predicted role: biosynthetic, additional; domains DegT_DnrJ_EryC1
- dacS3 (AFU65915.1): DacS3
- dacS4 (AFU65916.1): DacS4. predicted role: biosynthetic, additional; domains dTDP_sugar_isom
- dacS5 (AFU65917.1): DacS5
- dacS6 (AFU65918.1): DacS6. predicted role: biosynthetic; domains CaiA, Acyl-CoA_dh_N, Acyl-CoA_dh_M, Acyl-CoA_dh_1

References: PMID 23024027